Organism: Plasmodium falciparum 3D7
Source: Malaria Parasite Metabolic Pathways (MPMP)

Roles in the map and the genes that fill them:
- L30: PF3D7_1019400 (60S ribosomal protein L30e, putative)
- SBP2: PF3D7_0309700 (SECIS-binding protein 2, putative)
- SECIS: PF3D7_1438200 (tRNA Selenocysteine)
- selenocysteine-specific elongation factor, putative: PF3D7_0110100

Pathway name: seleno incorp
